alpha-seco-amyrin synthase
Rhea reaction RHEA:31871

Enzyme classification: EC 5.4.99.52, alpha-seco-amyrin synthase
Equation: (S)-2,3-epoxysqualene = alpha-seco-amyrin
Left side:
- (S)-2,3-epoxysqualene: CHEBI:15441; formula C30H50O, charge 0; SMILES CC(C)=CCC/C(C)=C/CC/C(C)=C/CC/C=C(\C)CC/C=C(\C)CC[C@@H]1OC1(C)C
Right side:
- alpha-seco-amyrin [α-seco-amyrin]: CHEBI:63464; formula C30H50O, charge 0; SMILES CC1=CC[C@H]2C(C)(C)[C@@H](O)CC[C@]2(C)[C@H]1CCC1=C(C)CC[C@@]2(C)CC[C@@H](C)[C@H](C)[C@@H]12
Reaction SMILES (left to right): CC(C)=CCC/C(C)=C/CC/C(C)=C/CC/C=C(\C)CC/C=C(\C)CC[C@@H]1OC1(C)C>>[H][C@]1(CC/C2=C(\C)CC[C@@]3(C)CC[C@@H](C)[C@H](C)[C@@]23[H])/C(C)=C\C[C@@]2([H])C(C)(C)[C@@H](O)CC[C@]12C
Status: approved, chemically balanced.
Cross-references: KEGG R09912; MetaCyc RXN-12845

Enzymes curated in Swiss-Prot (1 proteins, 1 organisms):
- Arabidopsis thaliana (Mouse-ear cress): PEN6, Seco-amyrin synthase (Q9SYN1; experimental; PMID:17263431)

Literature: PMID:17263431
